Type: protein
Organism: Homo sapiens

Targets:
1. [this protein] up-regulates the quantity of gamma-aminobutyric acid (small molecule) by chemical modification. PMID 32041144
2. [this protein] down-regulates the quantity of L-glutamate(1-) (small molecule) by chemical modification. PMID 32041144

Regulator: GAD2
Identifier: Q05329
Protein name: Glutamate decarboxylase 2